# Polyendocrine-polyneuropathy syndrome
KEGG disease H03047
Category: Nervous system disease

Polyendocrine-polyneuropathy syndrome (PEPNS) is a syndrome that involves gonadotropic axis deficiency, central hypothyroidism, peripheral demyelinating sensorimotor polyneuropathy, impaired intellectual development, and profound hypoglycemia, progressing to non-autoimmune insulin-dependent diabetes mellitus. It has been reported that haploinsufficiency of DMXL2 causes this syndrome. DMXL2 encodes the synaptic protein rabconnectin-3a, which is widely expressed in the brain and in the ends of the axons of neurons that produce gonadotropin-releasing hormone (GnRH).

Genes
- DMXL2 (Dmx like 2)

Classification
- Human diseases in ICD-11 classification > 08 Diseases of the nervous system > Disorders of nerve root, plexus or peripheral nerves > Polyneuropathy > 8C01  Inflammatory polyneuropathy

Cross-references
- ICD-11: 8C01.Y
- OMIM: 616113

References
- Tata B et al. Haploinsufficiency of Dmxl2, encoding a synaptic protein, causes infertility associated with a loss of GnRH neurons in mouse. PLoS Biol 12:e1001952 (2014) doi:10.1371/journal.pbio.1001952
